Reaction: NADP(+) (MNXM5) + N(5)-hydroxy-L-ornithine (MNXM6354) + H2O (WATER) = O2 (MNXM735438) + NADPH (MNXM738702) + L-ornithine (MNXM741175)
Mass and charge balanced.

The same reaction in each source database:
- KEGG: L-Ornithine + NADPH + H+ + Oxygen <=> N5-Hydroxy-L-ornithine + NADP+ + H2O
- MetaCyc: L-ornithine + dioxygen + NADPH => N5-hydroxy-L-ornithine + H2O + NADP+
- Rhea: L-ornithine + NADPH + O2 = N(5)-hydroxy-L-ornithine + NADP(+) + H2O
- ModelSEED: NADPH + O2 + Ornithine = H2O + NADP + N5-hydroxy-L-ornithine

Names: L-ornithine,NADPH:oxygen oxidoreductase (N5-hydroxylating); L-ornithine N(5)-monooxygenase (NADPH); L-ornithine N(5)-monooxygenase [NAD(P)H]
EC numbers: 1.14.13.195 (L-ornithine N(5)-monooxygenase (NADPH)); 1.14.13.196 (L-ornithine N(5)-monooxygenase [NAD(P)H])
Source identifiers: KEGG R10789, MetaCyc RXN-11128, Rhea 41508, ModelSEED rxn42682
MetaNetX MNXR114105
